L-threonine biosynthesis

2 reactions in ModelSEED biochemistry, ordered through shared intermediates.

1. ATP:L-homoserine O-phosphotransferase (rxn01300): ATP + L-Homoserine <=> ADP + H+ + O-Phospho-L-homoserine. EC 2.7.1.39
2. O-phospho-L-homoserine phosphate-lyase (adding water;L-threonine-forming) (rxn01069): H2O + O-Phospho-L-homoserine => Phosphate + L-Threonine. EC 4.2.3.1, 4.2.99.2; dG'0 -6.9 +/- 0.7 kcal/mol (eQuilibrator)

Classes: L-threonine Biosynthesis; L-isoleucine Biosynthesis; Proteinogenic Amino Acid Biosynthesis; Amino Acid Biosynthesis

Contained in: superpathway of L-threonine biosynthesis; superpathway of L-isoleucine biosynthesis I; superpathway of L-lysine, L-threonine and L-methionine biosynthesis II; superpathway of L-lysine, L-threonine and L-methionine biosynthesis I; aspartate superpathway